MNXR97283: Digalactosyl-diacylglycerol galactohydrolase (18:1(9Z)/16:2(7Z,10Z))

Reaction: D-Galactose + Monogalactosyldiacylglycerol (1-(9Z)-octadecenoyl,2-(7Z,10Z)-hexadecadienoyl, 18:1(9Z)/16:2(7Z,10Z)) = Digalactosyldiacylglycerol (1-(9Z)-octadecenoyl,2-(7Z,10Z)-hexadecadienoyl, 18:1(9Z)/16:2(7Z,10Z)) + H2O
Not balanced or not checked.

The same reaction in each source database:
- BiGG DGDGGH1819Z1627Z10Z (Digalactosyl-diacylglycerol galactohydrolase (18:1(9Z)/16:2(7Z,10Z))): D-Galactose + Monogalactosyldiacylglycerol (1-(9Z)-octadecenoyl,2-(7Z,10Z)-hexadecadienoyl, 18:1(9Z)/16:2(7Z,10Z)) = Digalactosyldiacylglycerol (1-(9Z)-octadecenoyl,2-(7Z,10Z)-hexadecadienoyl, 18:1(9Z)/16:2(7Z,10Z)) + H2O H2O
